Organism: Saccharomyces cerevisiae S288C
EC: 2.4.2.19
Location: Cytoplasm. Nucleus
General function: Involved in catalytic activity
Specific function: Involved in the catabolism of quinolinic acid (QA)

Reactions
Quinolinic acid + hydron + Phosphoribosyl pyrophosphate => Pyrophosphate + Carbon dioxide + Nicotinic acid mononucleotide
Quinolinic acid + Phosphoribosyl pyrophosphate + hydron => Pyrophosphate + Carbon dioxide + Nicotinic acid mononucleotide

Pathways
NAD metabolism (PW002421); Nicotinate and nicotinamide metabolism (ec00760)

Metabolites
Quinolinic acid; Nicotinic acid mononucleotide; Pyrophosphate; Phosphoribosyl pyrophosphate; nicotinic acid D-ribonucleotide; hydron; Carbon dioxide

Gene Ontology
Function: nicotinate-nucleotide diphosphorylase (carboxylating) activity; catalytic activity; transferase activity; transferase activity, transferring glycosyl groups; transferase activity, transferring pentosyl groups
Process: coenzyme metabolic process; coenzyme biosynthetic process; pyridine nucleotide biosynthetic process; nicotinamide nucleotide biosynthetic process; NAD biosynthetic process; metabolic process; cellular metabolic process; cofactor metabolic process

References
PMID 8686379, PMID 7670463, PMID 12062417, PMID 14562095, PMID 14562106, PMID 18321072

Protein: Nicotinate-nucleotide pyrophosphorylase [carboxylating] (BNA6, YFR047C, UniProt P43619); also called Quinolinate phosphoribosyltransferase [decarboxylating], QAPRTase